MNXR150236: N-hydroxyarylamine O-acetyltransferase

Reaction: acetyl-CoA + an N-hydroxy-arylamine = CoA + an N-acetoxyarylamine
Mass and charge balanced.
EC numbers: 2.3.1.118 (N-hydroxyarylamine O-acetyltransferase)

The same reaction in each source database:
- MetaCyc 2.3.1.118-RXN: an N-hydroxy-arylamine + acetyl-CoA => an N-acetoxyarylamine + coenzyme A
